Organism: Drosophila melanogaster (Fruit fly)

Sub-pathway: L-kynurenine from L-tryptophan
Step 1 of 2: Tryptophan 2,3-dioxygenase, gene v, UniProt P20351, EC 1.13.11.11
  L-tryptophan + O2 = N-formyl-L-kynurenine [RHEA:24536] PMID:23333332
  Cofactors: heme
  Function: Heme-dependent dioxygenase that catalyzes the oxidative cleavage of the L-tryptophan (L-Trp) pyrrole ring and converts L-tryptophan to N-formyl-L-kynurenine. Catalyzes the oxidative cleavage of the indole moiety (PubMed:23333332). Required during larval growth to control the level of potentially harmful free tryptophan in the hemolymph. In the adult the same reaction is the first step in the ommochrome biosynthetic pathway (PubMed:2108317).
  Evidence for the pathway: experimental (PMID:23333332)
Step 2 of 2: Kynurenine formamidase, gene KFase, UniProt Q9VMC9, EC 3.5.1.9
  N-formyl-L-kynurenine + H2O = L-kynurenine + formate + H(+) [RHEA:13009]
  Function: Catalyzes the hydrolysis of N-formyl-L-kynurenine to L-kynurenine, the second step in the kynurenine pathway of tryptophan degradation. Required for elimination of toxic metabolites.
  Evidence for the pathway: by sequence model

Pathway: L-tryptophan degradation via kynurenine pathway (amino-acid degradation) in Drosophila melanogaster (Fruit fly).
